YNCQ0014W (SGD:S000007320)
Organism: Saccharomyces cerevisiae S288C
Type: Gene Ontology causal activity model

Annotated activities:
- YNCQ0014W acts in mitochondrial translational elongation [PMID 9023104]
- YNCQ0014W has triplet codon-amino acid adaptor activity [PMID 9023104]
Other statements:
- YNCQ0014W (located in mitochondrion) [PMID 9023104]